A KEGG ortholog group

Reactions catalysed:
UDP-glucose + alpha-D-Galactose 1-phosphate <=> D-Glucose 1-phosphate + UDP-alpha-D-galactose (R00955)

Pathways:
Galactose metabolism (map00052)
Amino sugar and nucleotide sugar metabolism (map00520)
Metabolic pathways (map01100)
Biosynthesis of nucleotide sugars (map01250)
Prolactin signaling pathway (map04917)

Modules:
UDP-Gal biosynthesis, Gal => UDP-Gal (M00554)
Galactose degradation, Leloir pathway, galactose => alpha-D-glucose-1P (M00632)

Diseases:
Galactosemia (H00070)
Galactose-1P uridylyltransferase deficiency (H02008)

Functional classification:
Enzymes > 2. Transferases > 2.7  Transferring phosphorus-containing groups > 2.7.7  Nucleotidyltransferases > 2.7.7.12  UDP-glucose---hexose-1-phosphate uridylyltransferase

Name of this ortholog: UDPglucose--hexose-1-phosphate uridylyltransferase
KEGG ortholog K00965
Symbol: galT, GALT
EC: 2.7.7.12

Genes in model organisms:
Homo sapiens (human): GALT
Mus musculus (house mouse): Galt
Drosophila melanogaster (fruit fly): Galt
Caenorhabditis elegans (nematode): ZK1058.3
Saccharomyces cerevisiae (budding yeast): GAL7
Arabidopsis thaliana (thale cress): AT5G18200
Escherichia coli K-12 MG1655: galT
Bacillus subtilis subsp. subtilis 168: galT
Rattus norvegicus (rat): Galt
Danio rerio (zebrafish): galt
Schizosaccharomyces pombe (fission yeast): gal7
Oryza sativa japonica (Japanese rice): 4342514

Cross-references:
COG: COG1085
GO: 0008108

References:
Tang M et al. Correlation assessment among clinical phenotypes, expression analysis and molecular modeling of 14 novel variations in the human galactose-1-phosphate uridylyltransferase gene. Hum Mutat 33:1107-15 (2012) doi:10.1002/humu.22093
